Deoxyribose
Rattus norvegicus, Comparative Toxicogenomics Database, MeSH D003855

Effects on cell and tissue processes:
- Deoxyribose inhibits the reaction [[tert-Butylhydroperoxide co-treated with Iron] results in increased membrane lipid catabolic process], in Hepatocytes (PMID 1417959)
